Pathway: L-kynurenine degradation
Organism: Flavobacterium johnsoniae (strain ATCC 17061 / DSM 2064 / JCM 8514 / BCRC 14874 / CCUG 350202 / NBRC 14942 / NCIMB 11054 / UW101) (Cytophaga johnsonae)

Class: Amino-acid degradation

Sub-pathway: L-alanine and anthranilate from L-kynurenine
Step 1 of 1: Kynureninase, gene kynU (Fjoh_0506), UniProt A5FMM4, EC 3.7.1.3
  L-kynurenine + H2O = anthranilate + L-alanine + H(+) [RHEA:16813]
  3-hydroxy-L-kynurenine + H2O = 3-hydroxyanthranilate + L-alanine + H(+) [RHEA:25143]
  Cofactors: pyridoxal 5'-phosphate
  Evidence for the pathway: by sequence model
